Complex: Interleukin-36A receptor ligand complex
Organism: Homo sapiens
Complex Portal accession: CPX-10338
Also called: IL36A-IL36R-IL1RAP complex; FIL1E-IL1RL2-IL1RAP complex; IL1E-IL1RL2-C3orf13 complex; IL1F6-IL1RRP2-IL1R3 complex
Assembly: Heterotrimer

Proinflammatory cytokine-receptor complex involved in immune cell activation, driving T helper 1 responses, and inducing inflammatory responses at barrier sites such as the skin, lungs and intestines. The complex is formed in a two-step process where IL36A first binds to IL1RL2, and the intermediary binary complex recruits IL1RAP. The ternary complex formation brings the TIR domains of the receptors together which recruit MyD88 (Q99836). This activates NFKB and MAPK signalling. Both IL36RN (Q9UBH0) and IL1F10 (Q8WWZ1) play a role inhibiting IL36 function by binding to IL1RL2, preventing recruitment of IL1RAP. Dysregulation of IL36 cytokines is associated with inflammatory diseases such as inflammatory bowel disease (IBD), rheumatoid and psoriatic arthritis, and various inflammatory and infectious skin disorders.

Properties: Synthesised as inactive precursors, proteolytic processing involving specific N-terminal deletions mediated by neutrophil-derived cathepsin G (P08311), elastase (P08246), or proteinase-3 is required to activate IL36 agonists IL36A, IL36B (Q9NZH7) and IL36G (Q9NZH8) as well as the antagonist IL36RN (Q9UBH0). Truncated IL36A binding to IL1RL2 activates the receptor component promoting the recruitment of IL1RAP and formation of the complete complex.

Gene Ontology: cytokine receptor activity (GO:0004896); receptor complex (GO:0043235); positive regulation of cytokine production involved in inflammatory response (GO:1900017)

Components:
1. IL36R (Interleukin-1 receptor-like 2, UniProt Q9HB29), 1 copy
2. IL1RAP (Interleukin-1 receptor accessory protein, UniProt Q9NPH3), 1 copy
3. IL36A processed chain (Interleukin-36 alpha, UniProt Q9UHA7-PRO_0000153644), 1 copy

Disease: Psoriasis [EFO:0000676]: A common genetically determined, chronic, inflammatory skin disease characterized by rounded erythematous, dry, scaling patches. The lesions have a predilection for nails, scalp, genitalia, extensor surfaces, and the lumbosacral region. Accelerated epidermopoiesis is considered to be the fundamental pathologic feature in psoriasis. An autoimmune condition characterized by red, well-delineated plaques with silvery scales that are usually on the extensor surfaces and scalp. They can occasionally present with these manifestations: pustules; erythema and scaling in intertriginous areas, and erythroderma, that are often distributed on extensor surfaces and scalp.
EC: 3.2.2.6
Rhea reactions: RHEA:16301
Reactome: R-HSA-8848318
Evidence: biological system reconstruction evidence based on inference from background scientific knowledge used in manual assertion (ECO:0005547)
References: PMID 35177818, PMID 21965679, PMID 31736959, PMID 34365521, PMID 35679693, PMID 31191535